DHRSX, dehydrogenase/reductase (SDR family) X-linked (Homo sapiens)

Lipid-related gene in the LIPID MAPS Proteome Database (LMP004708). Gene ID 207063. UniProt Q8N5I4.

Synonyms: CXorf11; DHRS5X; DHRS5Y; DHRSXY; DHRSY; SDR46C1; SDR7C6
Alternate names: dehydrogenase/reductase SDR family member on chromosome X; dehydrogenase/reductase (SDR family) Y-linked; dehydrogenase/reductase (SDR family) X chromosome; short chain dehydrogenase/reductase family 7C, member 6; short chain dehydrogenase/reductase family 46C, member 1
Map Location: Xp22.33; Yp11.2
EC Number: 1.1.-.-
Similarity: Belongs to the short-chain dehydrogenases/reductases (SDR) family.
Tissue Specificity: Widely expressed.
GO function: oxidoreductase activity (IEA)
Domains: Glucose/ribitol dehydrogenase; NAD(P)-binding domain; Short-chain dehydrogenase/reductase, conserved site; Short-chain dehydrogenase/reductase SDR